Pathway figure: Identification of key biomarkers and potential signaling pathway associated with poor progression of gastric cancer
Paper: Identification of key biomarkers and potential signaling pathway associated with poor progression of gastric cancer. Yangzhi Hu, et al. Transl Cancer Res. 2020 Sep;9(9):5459-5472. PMC8799033, F3
Automatic matches of the figure's words to Homo sapiens gene names (unchecked): COPE, SPARC, COL4A1, COL11A1, SPP1, COL1A1, COL6A3, COL12A1

Caption: PPI network of the differentially expressed genes. The nodes indicate proteins; the edges indicate the interaction between proteins.
